# T-box(Phe) regulon

Organism: Staphylococcus carnosus subsp. carnosus TM300
Source: RegPrecise 3
Regulator type: RNA regulatory element
Size: 2 genes in 1 operons
Method: comparative genomics reconstruction; positions are relative to the first gene's start codon

Regulated operons:
- pheS-pheT. Element: TATATGCTGATAAAA... at -279 (score 76.9). Genes: pheS (Sca_0756): Phenylalanyl-tRNA synthetase alpha chain (EC 6.1.1.20); pheT (Sca_0757): Phenylalanyl-tRNA synthetase beta chain (EC 6.1.1.20).

Biological process: Amino acid metabolism
Effector: Phe-tRNA
Regulator family: RF00230
Regulog: T-box(Phe) - Staphylococcaceae
